# ATXN7L3 (ataxin 7 like 3)

Organism: Homo sapiens
Source: CollecTRI2
Regulator class: transcription cofactor
Content: signed links from curated resources and from text mining of abstracts (ExTRI2); counts in brackets are statements of an increase or a decrease

Activated targets (1):
- SMAD7 (SMAD family member 7): ExTRI2 (3 up, 0 down); PMID 33186807
